Reaction: FADH2 (MNXM1105762) + NAD(P) (MNXM137) = FAD (MNXM1364149) + NAD(P)H (MNXM162231)
Not balanced or not checked.

The same reaction in each source database:
- MetaCyc: FADH2 + NAD(P)+ = FAD + NAD(P)H + 2 H+
- ModelSEED: FADH2 + NAD-P-OR-NOP = FAD + H+ + NADH-P-OR-NOP

Names: FAD reductase [NAD(P)H]
EC numbers: 1.5.1.45 (FAD reductase [NAD(P)H])
Source identifiers: MetaCyc RXN-13750, ModelSEED rxn41304
MetaNetX MNXR198657
